Reaction: 2 trans 4 cis decadienoyl CoA + FADH2 = cis-dec-4-enoyl-CoA + FAD
Not balanced or not checked.
Compounds:
- 2 trans 4 cis decadienoyl CoA (MNXM1092831; biggM:dec4_2_coa)
- FADH2 (MNXM1105762; chebi:58307), C27H33N9O15P2, charge -2, SMILES CC1=CC2=C(C=C1C)N(C[C@H](O)[C@H](O)[C@H](O)COP(=O)([O-])OP(=O)([O-])OC[C@H]1O[C@@H](N3C=NC4=C3N=CN=C4N)[C@H](O)[C@@H]1O)C1=C(N2)C(=O)NC(=O)N1
- cis-dec-4-enoyl-CoA (MNXM1105051; chebi:29140), C31H52N7O17P3S, charge 0, SMILES CCCCC/C=C\CCC(=O)SCCNC(=O)CCNC(=O)[C@H](O)C(C)(C)COP(=O)(O)OP(=O)(O)OC[C@H]1O[C@@H](N2C=NC3=C2N=CN=C3N)[C@H](O)[C@@H]1OP(=O)(O)O
- FAD (MNXM1364149; chebi:57692), C27H33N9O15P2, charge 0, SMILES CC1=CC2=C(C=C1C)N(C[C@H](O)[C@H](O)[C@H](O)COP(=O)(O)OP(=O)(O)OC[C@H]1O[C@@H](N3C=NC4=C3N=CN=C4N)[C@H](O)[C@@H]1O)C1=NC(=O)NC(=O)C1=N2

The same reaction in each source database:
- BiGG: Flavin adenine dinucleotide reduced + 2 trans 4 cis decadienoyl CoA = Flavin adenine dinucleotide oxidized + 4 cis decenoyl CoA

Names: Acyl CoA dehydrogenase 4 cis decenoyl CoA

Source identifiers: BiGG ACOAD34f
MetaNetX MNXR154254
